HQUP@TF127 hydrogel for periodontitis treatment
PMC12631824
